Reaction: ADP-alpha-D-glucose (MNXM1105977) + phosphate (MNXM9) = alpha-D-glucose 1-phosphate (MNXM1364214) + H(+) (MNXM1) + ADP (MNXM40333)
Mass and charge balanced.
Compounds:
- ADP-alpha-D-glucose (MNXM1105977; chebi:57498), C16H23N5O15P2, charge -2, SMILES NC1=NC=NC2=C1N=CN2[C@@H]1O[C@H](COP(=O)([O-])OP(=O)([O-])O[C@H]2O[C@H](CO)[C@@H](O)[C@H](O)[C@H]2O)[C@@H](O)[C@H]1O
- phosphate (MNXM9; chebi:43474), HO4P, charge -2, SMILES [H]OP(=O)([O-])[O-]
- alpha-D-glucose 1-phosphate (MNXM1364214; chebi:58601), C6H11O9P, charge -2, SMILES O=P([O-])([O-])O[C@H]1O[C@H](CO)[C@@H](O)[C@H](O)[C@H]1O
- H(+) (MNXM1; mnx:PROTON), H, charge 1, SMILES [H+]
- ADP (MNXM40333; chebi:456216), C10H12N5O10P2, charge -3, SMILES NC1=NC=NC2=C1N=CN2[C@@H]1O[C@H](COP(=O)([O-])OP(=O)([O-])[O-])[C@@H](O)[C@H]1O

The same reaction in each source database:
- KEGG: ADP + D-Glucose 1-phosphate <=> Orthophosphate + ADP-glucose
- Rhea: alpha-D-glucose 1-phosphate + ADP + H(+) = ADP-alpha-D-glucose + phosphate
- SABIO-RK: Phosphate + ADP alpha-D-glucoside = ADP + alpha-D-Glucose 1-phosphate
- ModelSEED: ADP + Glucose-1-phosphate = Phosphate + ADPglucose

Names: ADP:alpha-D-aldose-1-phosphate adenylyltransferase; R08515; aldose-1-phosphate adenylyltransferase
EC numbers: 2.7.7; 2.7.7.36 (aldose-1-phosphate adenylyltransferase)
Source identifiers: KEGG R08515, Rhea 47708, SABIO-RK 14129, ModelSEED rxn12158
MetaNetX MNXR112058
